Automatic matches of the figure's words to Mus musculus gene names (unchecked): Tkt, Hk, fh

Caption: Panel A shows the atom-resolved fate of 50% [1,2- 13C2]-glucose plus 50% all 12C glucose through glycolysis and the pentose phosphate pathway (PPP, both oxidative and non-oxidative branches). Also shown is the expected [1,2- 13C2]-glucose and glutamine oxidation in FH null (UOK262) or restored (UOK262WT) cells via glycolysis, PPP, and/or the Krebs cycle to produce energy (ATP and GTP), reducing equivalents (NADH, NADPH, and FADH2) and 13CO2 (from C1 of glucose, C4 of citrate and C1 of α-ketoglutarate). The reoxidation of NADH and FAHD2 via the ETC can produce up to 5 ATP while 2 ATP are generated per glucose oxidation via glycolysis. The 13C labeling patterns become scrambled after the SCS step due to the molecular symmetry of succinate but the scrambled patterns are not shown. The consumption of NADPH by the reductive carboxylation of α-ketoglutarate to form citrate is noted []. Moreover, Metabolites marked by red dashed rectangles had their 13C labeling patterns derived from [U-13C]-glucose shown in .The black circles represent 12C, while the red circles or stars and the green circles or stars represent 13C derived from the first turn of the Krebs cycle respectively without and with pyruvate carboxylation input; the circles with holes in them enclosed in brackets depict the corresponding 12C and 13C fate during the second turn of the Krebs cycle (note that 13CO2 can only be liberated from [1,2- 13C2]-glucose starting with the second turn); blockade at FH is noted by a pink X, resulting in fumarate accumulation (cf. & ); M1, M2, and M4 refer to the singly, doubly, and quadruply 13C labeled isotopologues; the enzymes are denoted in blue italics; solid and dashed arrows represent single and multi-step reactions, respectively; single- and double-headed arrows depict irreversible and reversible reactions, respectively. G6P: glucose 6-phosphate; HK: hexokinase; G6PDH: glucose-6-phosphate dehydrogenase; RB5P: ribulose-5-phosphate; X5P/R5P: xylulose/ribose-5-phosphate; F6P: fructose 6-phosphate; GAP: glyceraldehyde-3-phosphate; TKT: transketolase; TA: transaldolase; LDH: lactate dehydrogenase; PDH: pyruvate dehydrogenase; PCB: pyruvate carboxylase; OAA: oxaloacetate; GLS1: glutaminase 1; AT: aminotransferases; OGDC: 2-oxoglutarate decarboxylase; SCS: succinyl CoA synthetase; SDH: succinate dehydrogenase; FH: fumarate hydratase.Panel B shows the relative level of flux through the glucose-6-phosphate dehydrogenase (G6PDH) enzyme of the oxidative branch of the PPP as determined by Gas chromatography/mass spectrometry (GC/MS) of UOK262, UOK262EV, UOK268 and UOK262WT. This was measured based on glucose consumption as mmol/hour per g tissue as previously described [] and presented as a percentage of the flux in UOK262WT. The bar graph shows the mean values of three replicates along with the standard deviation as error bars. * indicates a statistically significant result (p<0.05) from a t-test.Panel C shows the lower 13C enrichment in CO2 dissolved in the culture media of the three FH null cells than in that of the FH restored cell. This is consistent with the inability of the FH null cells to oxidize glucose in the second turn of the Krebs cycle due the blockade at FH, which leads to no 13CO2 release from glucose oxidation via the Krebs cycle. As such, it is reasonable to assume that a large fraction of the 13CO2 generated from [1,2- 13C2]-glucose oxidation by FH null cells is mediated by the oxidative PPP. For the FH restored cells, both Krebs cycle and oxidative PPP contribute to 13CO2 release. Δ13C was calculated as the amount of 13CO2 divided by (1000 times the total amount of CO2). The bar graph shows the mean values of three replicates along with the standard deviation as error bars. * indicates a statistically significant result (p<0.05) from a t-test.
Paper: Metabolic Reprogramming for Producing Energy and Reducing Power in Fumarate Hydratase Null Cells from Hereditary Leiomyomatosis Renal Cell Carcinoma. Youfeng Yang, et al. PLoS One. 2013;8(8):e72179. PMC3744468, F4
Pathway figure: Metabolic Reprogramming for Producing Energy and Reducing Power in Fumarate Hydratase Null Cells from Hereditary Leiomyomatosis Renal Cell Carcinoma
